# potassium-activated aldehyde dehydrogenase, mitochondrial (aldehyde dehydrogenase, ALD4, UniProt P46367)

Organism: Saccharomyces cerevisiae S288C
EC: 1.2.1.5

## Function
Potassium-activated aldehyde dehydrogenase involved in acetate formation during anaerobic growth on glucose.

## Reactions catalysed
Acetaldehyde + Coenzyme A + NAD => NADH + Hydrogen Ion + Acetyl-CoA